Pathway figure: Development and clinical advancement of small molecules for ex vivo expansion of hematopoietic stem cell
Paper: Development and clinical advancement of small molecules for ex vivo expansion of hematopoietic stem cell. Jiaxing Li, et al. Acta Pharm Sin B. 2022 Jun;12(6):2808-2831. PMC9214065, F2
Automatic matches of the figure's words to Homo sapiens gene names (unchecked): PSMB6, YY1, DLL1, NOTCH1, NOTCH2, NOTCH3, NOTCH4, CSHL1, RBPJ, SMPX, GNPTAB

Caption: Overview of Notch signaling pathway. After Notch receptor and its ligand interact at the cell-to-cell surface, Notch receptor is cleaved twice by ADAM metalloprotease and γ-secretase. Notch ICD translocates into the nucleus, and then binds to the DNA binding protein CSL and recruits several co-activators to initiate Notch target genes transcription.
